CELF2 (Homo sapiens): relations recorded in Comparative Toxicogenomics Database
Pathway Commons computed the links between genes from records about chemicals. Many just mean that two genes share a chemical or a treatment in the cited papers.

CELF2 has its expression controlled by DDIT3 [PMID 38282657]; FGF2 [PMID 37664457]; MEG8 [PMID 38282657]; NOG [PMID 27188386]; TGFB1 [PMID 30165855, 38282657].
CELF2 has its state changed by CXCL8 [PMID 25435355, 28238931]; HSPA1A [PMID 25435355, 31730894].
CELF2 is affected by (S)-colchicine [PMID 11478917]; 17beta-estradiol [PMID 30165855]; 2-palmitoylglycerol [PMID 37199045]; Aflatoxin B2 alpha [PMID 30157460]; CGP 52608 [PMID 28238834]; Delta(9)-tetrahydrocannabinol [PMID 29691375]; Selenium [PMID 19244175]; aconitic acid [PMID 38282657]; aflatoxin B1 [PMID 27153756, 30157460]; all-trans-retinoic acid [PMID 21934132, 23724009]; aristolochic acid A [PMID 33212167]; benzo[a]pyrene [PMID 15894712, 19770486, 20064835, 22228805, 25435355, 26001963 and 3 more]; benzo[a]pyrene diol epoxide I [PMID 20018196]; bisphenol A [PMID 25047013, 27685785, 31601247]; bisphenol F [PMID 31601247]; cisplatin [PMID 22023808, 27392435, 27594783]; cobalt dichloride [PMID 19320972]; dexamethasone [PMID 25047013]; dorsomorphin [PMID 27188386]; doxorubicin [PMID 29803840]; entinostat [PMID 26272509, 27188386]; ethyl methanesulfonate [PMID 23649840]; formaldehyde [PMID 23649840]; fulvestrant [PMID 31601247]; isotretinoin [PMID 20436886].
CELF2 is affected by lithium chloride [PMID 23527032]; mercury dichloride [PMID 27188386]; methyl methanesulfonate [PMID 23649840, 26011545]; methylmercury chloride [PMID 28001369]; naphthoquinone [PMID 23811387]; nickel atom [PMID 24768652]; ribonucleotide; sodium arsenite [PMID 28589171, 29301061]; tert-butyl hydroperoxide [PMID 15336504]; trichostatin A [PMID 26272509, 27188386]; valproic acid [PMID 23179753, 25979313, 26272509, 27188386, 29154799].
CELF2 is in a complex with RORA.